Organism: Homo sapiens

Steps:

Step 1: Defective CHST6 does not transfer SO4(2-) to GlcNAc residues on keratan-PG
Carbohydrate sulfotransferase 6 (CHST6) catalyzes the transfer of sulfate to position 6 of non-reducing ends of N-acetylglucosamine (GlcNAc) residues within keratan(4)-PG (this represents a keratan chain before sulfation has occured). Keratan sulfate (KS) plays a central role in maintaining corneal transparency. Defective CHST6 results in low- or non-sulfated KS deposited within the intracellular space and the extracellular corneal stroma leading to macular corneal dystrophy, type 1 (MCDC1; MIM:217800). MCDC1 is an early-onset, ocular disease characterized by bilateral, progressive corneal opacification, and reduced corneal sensitivity. Mutations in CHST6 leading to MCDC1 are K174R, D203E, E274K, R211W and L200R as compound heterozygote with C102G, Y110C and L276P (Akama et al. 2000, Aldave et al. 2004).
Failed reaction: it does not take place, and no products form. Normal inputs: Keratan(4)-PG + PAPS
Takes place in: Golgi lumen
Defective catalyst: CHST6 mutants [Golgi membrane], lacking its normal N-acetylglucosamine 6-O-sulfotransferase activity (EC 2.8.2)
Where:
  Keratan(4)-PG = any of Keratan(4)-ACAN, Keratan(4)-FMOD, Keratan(4)-KERA, Keratan(4)-LUM, Keratan(4)-OGN, Keratan(4)-OMD, Keratan(4)-PRELP
  Keratan(4)-ACAN: with N4-(N-acetylamino)glucosyl-L-asparagine
  Keratan(4)-FMOD: with N4-(N-acetylamino)glucosyl-L-asparagine
  Keratan(4)-KERA: with N4-(N-acetylamino)glucosyl-L-asparagine
  Keratan(4)-LUM: with N4-(N-acetylamino)glucosyl-L-asparagine
  Keratan(4)-OGN: with N4-(N-acetylamino)glucosyl-L-asparagine
  Keratan(4)-OMD: with N4-(N-acetylamino)glucosyl-L-asparagine
  Keratan(4)-PRELP: with N4-(N-acetylamino)glucosyl-L-asparagine
  PAPS = 3'-phosphonato-5'-adenylyl sulfate(4-)
  CHST6 mutants = any of CHST6 C102G, CHST6 D203E, CHST6 E274K, CHST6 K174R, CHST6 L200R, CHST6 L276P, CHST6 R211W, CHST6 Y110C
Evidence (PubMed): 11017086, 15013869

Members (8): ACAN, CHST6, FMOD, KERA, LUM, OGN, OMD, PRELP

Pathway: Defective CHST6 causes MCDC1
Reactome R-HSA-3656225

Parent pathway: Diseases associated with glycosaminoglycan metabolism

Carbohydrate sulfotransferase 6 (CHST6) catalyzes the transfer of sulfate to position 6 of non-reducing ends of N-acetylglucosamine (GlcNAc) residues on keratan sulfate (KS). KS plays a central role in maintaining corneal transparency. Defective CHST6 (Nakazawa et al. 1984) results in unsulfated keratan deposited within the intracellular space and the extracellular corneal stroma leading to macular dystrophy, corneal type I (MCDC1; MIM:217800). MCDC1 is an early-onset, ocular disease characterized by bilateral, progressive corneal opacification, and reduced corneal sensitivity (Jones & Zimmerman 1961). MCD can be subdivided into 2 types on the basis of immunohistochemical studies and serum analysis for keratan sulfate; MCD type I, in which there is a virtual absence of sulfated KS-specific antibody response in the serum and cornea and MCD type II, in which the normal KS-specific antibody response is present in cornea and serum (Yang et al. 1988).
Evidence (PubMed): 3293458, 6238957, 13790593